Reaction: 6-Hydroxymusizin-2-carbonyl-[acyl-carrier protein] + H2O <=> 6-Hydroxymusizin carboxylate + Acyl-carrier protein
KEGG reaction R13622

[Equation]
6-Hydroxymusizin-2-carbonyl-[acyl-carrier protein] + H2O <=> 6-Hydroxymusizin carboxylate + Acyl-carrier protein

[Enzymes]
6-hydroxymusizin-2-carbonyl-[acyl-carrier protein] thioesterase (EC 3.1.2.35)

[Comment]
the first step of two-step reaction (see R13624, R13622+R13623)
